Reaction: 1-Phenylindole-2,3-diol + 2 NADP(+) = 1-Phenylisatin + 2 NADPH
Not balanced or not checked.

The same reaction in each source database:
- SABIO-RK: 2 H+ + 2 NADPH + 1-Phenylisatin = 2 NADP+ + 1-Phenylindole-2,3-diol

Names: 3(or 17)alpha-hydroxysteroid dehydrogenase
EC numbers: 1.1.1.209 (3(or 17)alpha-hydroxysteroid dehydrogenase)
Source identifiers: SABIO-RK 13080
MetaNetX MNXR131733
